OptFlux repository model iVW583: Pentose phosphate pathway
Organism: an organism that the file does not name
32 reactions and 22 genes.

- bDGLC + NADP <=> G15L + NADPH in the cytoplasm. glucose 1-dehydrogenase (NAD(P)) (EC 1.1.1.47), encoded by Contig1599.orf3.
- bDGLC + NAD <=> G15L + NADH in the cytoplasm. glucose 1-dehydrogenase (NAD(P)) (EC 1.1.1.47), encoded by Contig1599.orf3.
- bDGLC + NADP <=> G15L + NADPH in the cytoplasm. glucose 1-dehydrogenase (NAD(P)) (EC 1.1.1.47), encoded by Contig1733.orf2.
- bDGLC + NAD <=> G15L + NADH in the cytoplasm. glucose 1-dehydrogenase (NAD(P)) (EC 1.1.1.47), encoded by Contig1733.orf2.
- bDGLC + NADP <=> G15L + NADPH in the cytoplasm. glucose 1-dehydrogenase (NAD(P)) (EC 1.1.1.47), encoded by Contig1746.orf5.
- bDGLC + NAD <=> G15L + NADH in the cytoplasm. glucose 1-dehydrogenase (NAD(P)) (EC 1.1.1.47), encoded by Contig1746.orf5.
- bDGLC + NADP <=> G15L + NADPH in the cytoplasm. glucose 1-dehydrogenase (NAD(P)) (EC 1.1.1.47), encoded by Contig1790.orf9.
- bDGLC + NAD <=> G15L + NADH in the cytoplasm. glucose 1-dehydrogenase (NAD(P)) (EC 1.1.1.47), encoded by Contig1790.orf9.
- bDGLC + NADP <=> G15L + NADPH in the cytoplasm. glucose 1-dehydrogenase (NAD(P)) (EC 1.1.1.47), encoded by Contig1871.orf2.
- bDGLC + NAD <=> G15L + NADH in the cytoplasm. glucose 1-dehydrogenase (NAD(P)) (EC 1.1.1.47), encoded by Contig1871.orf2.
- bDGLC + NADP <=> G15L + NADPH in the cytoplasm. glucose 1-dehydrogenase (NAD(P)) (EC 1.1.1.47), encoded by Contig2050.orf4.
- bDGLC + NAD <=> G15L + NADH in the cytoplasm. glucose 1-dehydrogenase (NAD(P)) (EC 1.1.1.47), encoded by Contig2050.orf4.
- bDGLC + NADP <=> G15L + NADPH in the cytoplasm. glucose 1-dehydrogenase (NAD(P)) (EC 1.1.1.47), encoded by Contig2078.orf4.
- bDGLC + NAD <=> G15L + NADH in the cytoplasm. glucose 1-dehydrogenase (NAD(P)) (EC 1.1.1.47), encoded by Contig2078.orf4.
- G6P + NAD => D6PGL + NADH in the cytoplasm. glucose-6-phosphate 1-dehydrogenase (NAD(P)) (EC 1.1.1.49), encoded by Contig2081.orf19.
- D6PGL => D6PGC in the cytoplasm. 6-phosphogluconolactonase (EC 3.1.1.31), encoded by Contig184.orf1.
- D6PGC + NADP => CO2 + NADPH + RL5P in the cytoplasm. phosphogluconate dehydrogenase (EC 1.1.1.44), encoded by Contig2138.orf2.
- RL5P <=> X5P in the cytoplasm. ribulose-phosphate 3-epimerase (EC 5.1.3.1), encoded by Contig1359.orf3.
- R5P + X5P <=> S7P + T3P1 in the cytoplasm. transketolase (EC 2.2.1.1), encoded by Contig2081.orf16.
- S7P + T3P1 <=> E4P + F6P in the cytoplasm. transaldolase (EC 2.2.1.2), encoded by Contig2081.orf17.
- E4P + X5P <=> F6P + T3P1 in the cytoplasm. transketolase (EC 2.2.1.1), encoded by Contig2081.orf16.
- KDPG <=> PYR + T3P1 in the cytoplasm. 2-dehydro-3-deoxy-phosphogluconate aldolase (EC 4.1.2.14), encoded by Contig1925.orf2.
- D6PGC <=> KDPG in the cytoplasm. phosphogluconate dehydratase (EC 4.2.1.12), encoded by Contig1925.orf1.
- G6P + NADP => D6PGL + NADPH in the cytoplasm. glucose-6-phosphate 1-dehydrogenase (NAD(P)) (EC 1.1.1.49), encoded by Contig2081.orf19.
- ATP + DRIB => ADP + DR5P in the cytoplasm. ribokinase (EC 2.7.1.15), encoded by Contig2094.orf10.
- DR5P => ACAL + T3P1 in the cytoplasm. deoxyribose-phosphate aldolase (EC 4.1.2.4), encoded by Contig2064.orf7.
- ATP + RIB => ADP + R5P in the cytoplasm. ribokinase (EC 2.7.1.15), encoded by Contig2094.orf10.
- ATP + R5P <=> AMP + PRPP in the cytoplasm. ribose-phosphate diphosphokinase (EC 2.7.6.1), encoded by Contig2043.orf14.
- ATP + R5P <=> AMP + PRPP in the cytoplasm. ribose-phosphate diphosphokinase (EC 2.7.6.1), encoded by Contig2055.orf10.
- R1P <=> R5P in the cytoplasm. phosphoglucomutase (EC 5.4.2.2), encoded by Contig505.orf1.
- R1P <=> R5P in the cytoplasm. phosphoglucomutase (EC 5.4.2.2), encoded by Contig1581.orf3.
- R1P <=> R5P in the cytoplasm. phosphoglucomutase (EC 5.4.2.2), encoded by Contig1722.orf2.